# KdgR regulon

Organism: Citrobacter koseri ATCC BAA-895
Source: RegPrecise 3
Regulator type: Transcription factor
Regulation mode: repressor (activator)
Size: 19 genes in 17 operons
Method: comparative genomics reconstruction; positions are relative to the first gene's start codon

Regulated operons:
Operon kdgK
  Site: TAATGGAACGATGTTTTAATA at -87 (score 5.3)
  kdgK (CKO_04968): 2-dehydro-3-deoxygluconate kinase (EC 2.7.1.45)
Operon ppsR
  Site: TATAAAAATAGCGTTTCATTT at -107 (score 5.5)
  ppsR (CKO_01727): PEP synthetase regulatory protein
Operon yeeO
  Site: ATTTGAAATGAGGTTTCAACT at -7 (score 4.9)
  yeeO (CKO_00837): predicted multidrug efflux system, MATE family
Operon kdgX
  Site: AAATAAAACATTATTTCAAAG at -31 (score 5.2)
  kdgX (CKO_03627): predicted 2-keto-3-deoxygluconate permease
Operon rhiT-rhiN
  Site: AATAGAAACGCTGTTTTATAA at -190 (score 5.4)
  rhiT (CKO_01081): Rhamnogalacturonide transporter
  rhiN (CKO_01082): Rhamnogalacturonyl hydrolase (EC 3.2.1.172)
Operon yjgK
  Site: AAATGAAACGTTGTTTTATTT at -33 (score 6.2)
  yjgK (CKO_03553): cytoplasmic protein involved in polygalacturonate utilization
Operon yjcB
  Site: AACAGAAACGTTGTTTCATTC at -121 (score 5.1)
  yjcB (CKO_03830): putative inner membrane protein
Operon kdgT
  Site: AACTAAAACAGTGTTTTATTT at -231 (score 5.7)
  kdgT (CKO_03757): 2-keto-3-deoxygluconate permease
Operon rhiA
  Sites: TTTTAAACCATCGTTTCAATT at -138 (score 5.1); AACTAAAACAATGTTTTAACG at -50 (score 4.8)
  rhiA (CKO_04899): predicted rhamnogalacturonide TRAP transporter, substrate-binding subunit
Operon kduD2
  Site: TTATAAAACACTGTTTCATTT at -99 (score 5.9)
  kduD2 (CKO_01753): 2-deoxy-D-gluconate 3-dehydrogenase (EC 1.1.1.125)
Operon pykF
  Site: TTTTGAAACGCTGTTTTCATT at -286 (score 5)
  pykF (CKO_01709): Pyruvate kinase (EC 2.7.1.40)
Operon kdgF
  Site: AGTTGAAACATTGTTTCAATA at -38 (score 5.6)
  kdgF (CKO_04218): Pectin degradation protein KdgF
Operon kdgT
  Site: AAATGAAACATAGTTTTGTTA at -147 (score 5.6)
  kdgT (CKO_03092): 2-keto-3-deoxygluconate permease
Operon kduI-kduD
  Sites: AAATGAAACAACGTTTTATTT at -119 (score 6.2); AAACGGAACGGTGTTTCGCCT at -51 (score 4.4)
  kduI (CKO_04220): 4-deoxy-L-threo-5-hexosulose-uronate ketol-isomerase (EC 5.3.1.17)
  kduD (CKO_04219): 2-deoxy-D-gluconate 3-dehydrogenase (EC 1.1.1.125)
Operon ppsA
  Site: AAATGAAACGCTATTTTTATA at -249 (score 5.5)
  ppsA (CKO_01725): Phosphoenolpyruvate synthase (EC 2.7.9.2)
Operon tpfX
  Site: TTTTGAAATGATGTTTCATAT at -199 (score 5.4)
  tpfX (CKO_01049): ThiJ/PfpI-family hypothetical protein
Operon eda
  Site: TATTGGACCGTTGTTTCAAAA at -360 (score 4.5)
  eda (CKO_01116): 2-dehydro-3-deoxyphosphogluconate aldolase (EC 4.1.2.14)

Biological process: Pectin and polygalacturonate utlization
Effector: 2-keto-3-deoxygluconate
Regulator family: IclR
Regulator locus tag: CKO_01146
Regulog: KdgR - Enterobacteriales
